# parkeol synthase
EC 5.4.99.47
Class: Isomerases > Intramolecular transferases > Transferring other groups
Systematic name: (3S)-2,3-epoxy-2,3-dihydrosqualene mutase (cyclizing, parkeol-forming)

[Reaction]
(3S)-2,3-epoxy-2,3-dihydrosqualene = parkeol

[Reactions in KEGG]
(S)-2,3-Epoxysqualene <=> Parkeol (R09907)

[Substrates]
(3S)-2,3-epoxy-2,3-dihydrosqualene

[Products]
parkeol

[Pathways]
Sesquiterpenoid and triterpenoid biosynthesis (map00909)

[Comment]
The enzyme from rice (Oryza sativa) produces parkeol as a single product [1].

[Orthologs]
parkeol synthase (OSC2, K19010)

[History]
EC 5.4.99.47 created 2011

[References]
Ito R et al. Triterpene cyclases from Oryza sativa L.: cycloartenol, parkeol and achilleol B synthases. Org Lett 13:2678-81 (2011) PMID:21526825
